Pathway figure: Germline Variants that Affect Tumor Progression
Paper: Germline Variants that Affect Tumor Progression. Ajay Chatrath, et al. Trends Genet. ;37(5):433-443. PMC8043969, F1
Candidate Homo sapiens genes, from OCR of the figure and alias matching: GRB2, CIC, RBFOX1, CTSW, SF3B1, PTEN, GNA11, PIK3CA, MTOR

Caption: Molecular mechanisms by which germline variants may associate with outcome.(A) Germline variants increase the likelihood of a somatic mutation in the wild type allele of the same gene: a germline variant in RB1 increases the likelihood of a somatic mutation in the other allele of RB1 leading to retinoblastoma (shown here by the clinical sign of leukocoria).(B) Germline variants increase specific types of genome wide mutations: germline variants in MBD4 are associated with elevated C>T somatic mutations at CpG dinucleotides, consistent with the role of MBD4 in correcting G:T mismatches.(C) Germline variants are associated with specific transcriptome alterations: a germline variant in the Ras signaling gene GRB2 is associated with upregulation of Ras target genes.(D) Molecularly, germline variants may alter the function of tumor suppressor genes or oncogenes through amino acid changes.(E) Germline variants act as expression quantitative trait loci (eQTL) in cis: a germline variant in the putative regulatory element of the tumor suppressor gene CTSW is associated with increased expression of this tumor suppressor gene.(F) Germline variants increase the likelihood of additional somatic mutations in the same pathway: germline variants in GNA11, an activator of mTOR signaling, promote the acquisition of somatic mutations in PTEN, a tumor suppressor that suppresses mTOR signaling.(G) Germline variants perturb splicing machinery: germline variants in RBFOX1, an RNA binding protein involved in splicing, are associated with increased somatic mutations in SF3B1, another component of the spliceosome, leading to varied splicing patterns.
